Mathematical Model Of A Human Atrial Action Potential, 1998 (CellML model, repository Chaste/cellml)

Publication: PMID 9688927

This model has been validated by Penny Noble of Oxford University and is known to run in COR and PCEnv.
ValidateCellML verifies this model as valid CellML, but detects unit inconsistencies.
The ionic mechanisms underlying many important properties of the human atrial action potential are poorly understood. Using specific formulations of the K+, Na+ and Ca2+ currents based on experimental data recorded from human atrial myocytes, along with representations of pump, exchange and background currents, Marc Courtemanche, Rafael J. Ramirez and Stanley Nattel developed a mathematical model of the action potential (see the figure below).
This mathematical model builds mostly on the classical work of Luo and Rudy (see The Luo-Rudy Ventricular Model II (dynamic), 1994). Courtemanche et al effectively develop a working model of the human atrial action potential from the Luo-Rudy model which is based on guinea pig ventricular cells. Their primary goal was to develop a useful model of the action potential from which they could gain insights into experimental observations made on human atrial cells and tissues and make predictions regarding the behaviour of these cells under previously untested conditions
The complete original paper reference is cited below:
Ionic mechanisms underlying human atrial action potential properties: insights from a mathematical model, Marc Courtemanche, Rafael J. Ramirez and Stanley Nattel, 1998, American Journal of Physiology , 275, H301-H321. PubMed ID: 9688927

Component membrane
  values: V = -81.18 millivolt, R = 8.3143 joule per mole kelvin, T = 310 kelvin, F = 96.4867 coulomb per millimole, Cm = 100 picoF, stim_start = 100 millisecond, stim_end = 50000 millisecond, stim_period = 1000 millisecond, stim_duration = 2 millisecond, stim_amplitude = -2000 picoA
  i_st = {stim_amplitude if time >= stim_start and time <= stim_end and time - stim_start - floor((time - stim_start) / stim_period) * stim_period <= stim_duration; otherwise 0}
  d(V)/dtime = (-(i_Na + i_K1 + i_to + i_Kur + i_Kr + i_Ks + i_B_Na + i_B_Ca + i_NaK + i_CaP + i_NaCa + i_Ca_L + i_st)) / Cm
Component fast_sodium_current
  values: g_Na = 7.8 nanoS per picoF, shift_INa_inact = 0 millivolt, perc_reduced_inact_for_IpNa = 0
  i_Na = Cm * g_Na * m^3 * h * j * (V - E_Na)
  E_Na = R * T / F * ln(Na_o / Na_i)
Component fast_sodium_current_m_gate
  values: m = 0.002908
  alpha_m = 0.32 * (V + 47.13) / (1 - exp((-0.1) * (V + 47.13)))
  beta_m = 0.08 * exp((-V) / 11)
  m_inf = alpha_m / (alpha_m + beta_m)
  tau_m = 1 / (alpha_m + beta_m)
  d(m)/dtime = (m_inf - m) / tau_m
Component fast_sodium_current_h_gate
  values: h = 0.9649
  alpha_h = {0.135 * exp((V + 80 - shift_INa_inact) / (-6.8)) if V < -40; otherwise 0}
  beta_h = {3.56 * exp(0.079 * (V - shift_INa_inact)) + 310000 * exp(0.35 * (V - shift_INa_inact)) if V < -40; otherwise 1 / (0.13 * (1 + exp((V + 10.66 - shift_INa_inact) / (-11.1))))}
  h_inf = alpha_h * (1 - perc_reduced_inact_for_IpNa / 100) / (alpha_h + beta_h) + perc_reduced_inact_for_IpNa / 100
  tau_h = 1 / (alpha_h + beta_h)
  d(h)/dtime = (h_inf - h) / tau_h
Component fast_sodium_current_j_gate
  values: j = 0.9775
  alpha_j = {((-127140) * exp(0.2444 * (V - shift_INa_inact)) - 3.474e-05 * exp((-0.04391) * (V - shift_INa_inact))) * (V + 37.78) / (1 + exp(0.311 * (V + 79.23 - shift_INa_inact))) if V < -40; otherwise 0}
  beta_j = {0.1212 * exp((-0.01052) * (V - shift_INa_inact)) / (1 + exp((-0.1378) * (V + 40.14 - shift_INa_inact))) if V < -40; otherwise 0.3 * exp((-2.535e-07) * (V - shift_INa_inact)) / (1 + exp((-0.1) * (V + 32 - shift_INa_inact)))}
  j_inf = alpha_j * (1 - perc_reduced_inact_for_IpNa / 100) / (alpha_j + beta_j) + perc_reduced_inact_for_IpNa / 100
  tau_j = 1 / (alpha_j + beta_j)
  d(j)/dtime = (j_inf - j) / tau_j
Component time_independent_potassium_current
  values: g_K1 = 0.09 nanoS per picoF
  E_K = R * T / F * ln(K_o / K_i)
  i_K1 = Cm * g_K1 * (V - E_K) / (1 + exp(0.07 * (V + 80)))
Component transient_outward_K_current
  values: K_Q10 = 3, g_to = 0.1652 nanoS per picoF
  i_to = Cm * g_to * oa^3 * oi * (V - E_K)
Component transient_outward_K_current_oa_gate
  values: oa = 0.03043
  alpha_oa = 0.65 * (exp((V - (-10)) / (-8.5)) + exp((V - (-10) - 40) / (-59)))^(-1)
  beta_oa = 0.65 * (2.5 + exp((V - (-10) + 72) / 17))^(-1)
  tau_oa = (alpha_oa + beta_oa)^(-1) / K_Q10
  oa_infinity = (1 + exp((V - (-10) + 10.47) / (-17.54)))^(-1)
  d(oa)/dtime = (oa_infinity - oa) / tau_oa
Component transient_outward_K_current_oi_gate
  values: oi = 0.9992
  alpha_oi = (18.53 + 1 * exp((V - (-10) + 103.7) / 10.95))^(-1)
  beta_oi = (35.56 + 1 * exp((V - (-10) - 8.74) / (-7.44)))^(-1)
  tau_oi = (alpha_oi + beta_oi)^(-1) / K_Q10
  oi_infinity = (1 + exp((V - (-10) + 33.1) / 5.3))^(-1)
  d(oi)/dtime = (oi_infinity - oi) / tau_oi
Component ultrarapid_delayed_rectifier_K_current
  g_Kur = 0.005 + 0.05 / (1 + exp((V - 15) / (-13)))
  i_Kur = Cm * g_Kur * ua^3 * ui * (V - E_K)
Component ultrarapid_delayed_rectifier_K_current_ua_gate
  values: ua = 0.004966
  alpha_ua = 0.65 * (exp((V - (-10)) / (-8.5)) + exp((V - (-10) - 40) / (-59)))^(-1)
  beta_ua = 0.65 * (2.5 + exp((V - (-10) + 72) / 17))^(-1)
  tau_ua = (alpha_ua + beta_ua)^(-1) / K_Q10
  ua_infinity = (1 + exp((V - (-10) + 20.3) / (-9.6)))^(-1)
  d(ua)/dtime = (ua_infinity - ua) / tau_ua
Component ultrarapid_delayed_rectifier_K_current_ui_gate
  values: ui = 0.9986
  alpha_ui = (21 + 1 * exp((V - (-10) - 195) / (-28)))^(-1)
  beta_ui = 1 / exp((V - (-10) - 168) / (-16))
  tau_ui = (alpha_ui + beta_ui)^(-1) / K_Q10
  ui_infinity = (1 + exp((V - (-10) - 109.45) / 27.48))^(-1)
  d(ui)/dtime = (ui_infinity - ui) / tau_ui
Component rapid_delayed_rectifier_K_current
  values: g_Kr = 0.0294118 nanoS per picoF
  i_Kr = Cm * g_Kr * xr * (V - E_K) / (1 + exp((V + 15) / 22.4))
Component rapid_delayed_rectifier_K_current_xr_gate
  values: xr = 3.296e-05
  alpha_xr = 0.0003 * (V + 14.1) / (1 - exp((V + 14.1) / (-5)))
  beta_xr = 7.3898e-05 * (V - 3.3328) / (exp((V - 3.3328) / 5.1237) - 1)
  tau_xr = (alpha_xr + beta_xr)^(-1)
  xr_infinity = (1 + exp((V + 14.1) / (-6.5)))^(-1)
  d(xr)/dtime = (xr_infinity - xr) / tau_xr
Component slow_delayed_rectifier_K_current
  values: g_Ks = 0.129412 nanoS per picoF
  i_Ks = Cm * g_Ks * xs^2 * (V - E_K)
Component slow_delayed_rectifier_K_current_xs_gate
  values: xs = 0.01869
  alpha_xs = 4e-05 * (V - 19.9) / (1 - exp((V - 19.9) / (-17)))
  beta_xs = 3.5e-05 * (V - 19.9) / (exp((V - 19.9) / 9) - 1)
  tau_xs = 0.5 * (alpha_xs + beta_xs)^(-1)
  xs_infinity = (1 + exp((V - 19.9) / (-12.7)))^(-0.5)
  d(xs)/dtime = (xs_infinity - xs) / tau_xs
Component L_type_Ca_channel
  values: g_Ca_L = 0.12375 nanoS per picoF
  i_Ca_L = Cm * g_Ca_L * d * f * f_Ca * (V - 65)
Component L_type_Ca_channel_d_gate
  values: d = 0.0001367
  d_infinity = (1 + exp((V + 10) / (-8)))^(-1)
  tau_d = (1 - exp((V + 10) / (-6.24))) / (0.035 * (V + 10) * (1 + exp((V + 10) / (-6.24))))
  d(d)/dtime = (d_infinity - d) / tau_d
Component L_type_Ca_channel_f_gate
  values: f = 0.9996
  f_infinity = exp((-(V + 28)) / 6.9) / (1 + exp((-(V + 28)) / 6.9))
  tau_f = 9 * (0.0197 * exp((-0.0337^2) * (V + 10)^2) + 0.02)^(-1)
  d(f)/dtime = (f_infinity - f) / tau_f
Component L_type_Ca_channel_f_Ca_gate
  values: f_Ca = 0.7755
  f_Ca_infinity = (1 + Ca_i / 0.00035)^(-1)
  tau_f_Ca = 2
  d(f_Ca)/dtime = (f_Ca_infinity - f_Ca) / tau_f_Ca
Component sodium_potassium_pump
  values: Km_Na_i = 10 millimolar, Km_K_o = 1.5 millimolar, i_NaK_max = 0.599339 picoA per picoF
  sigma = 1 / 7 * (exp(Na_o / 67.3) - 1)
  f_NaK = (1 + 0.1245 * exp((-0.1) * F * V / (R * T)) + 0.0365 * sigma * exp((-F) * V / (R * T)))^(-1)
  i_NaK = Cm * i_NaK_max * f_NaK * 1 / (1 + (Km_Na_i / Na_i)^1.5) * K_o / (K_o + Km_K_o)
Component background_currents
  values: g_B_Na = 0.000674438 nanoS per picoF, g_B_Ca = 0.001131 nanoS per picoF, g_B_K = 0 nanoS per picoF
  E_Ca = R * T / (2 * F) * ln(Ca_o / Ca_i)
  i_B_Na = Cm * g_B_Na * (V - E_Na)
  i_B_Ca = Cm * g_B_Ca * (V - E_Ca)
  i_B_K = Cm * g_B_K * (V - E_K)
Component Na_Ca_exchanger_current
  values: I_NaCa_max = 1600 picoA per picoF, K_mNa = 87.5 millimolar, K_mCa = 1.38 millimolar, K_sat = 0.1, gamma = 0.35
  i_NaCa = Cm * I_NaCa_max * (exp(gamma * F * V / (R * T)) * Na_i^3 * Ca_o - exp((gamma - 1) * F * V / (R * T)) * Na_o^3 * Ca_i) / ((K_mNa^3 + Na_o^3) * (K_mCa + Ca_o) * (1 + K_sat * exp((gamma - 1) * V * F / (R * T))))
Component sarcolemmal_calcium_pump_current
  values: i_CaP_max = 0.275 picoA per picoF
  i_CaP = Cm * i_CaP_max * Ca_i / (0.0005 + Ca_i)
Component Ca_release_current_from_JSR
  values: K_rel = 30 per millisecond
  Fn = 1000 * (1e-15 * V_rel * i_rel - 1e-15 / (2 * F) * (0.5 * i_Ca_L - 0.2 * i_NaCa))
  i_rel = K_rel * u^2 * v * w * (Ca_rel - Ca_i)
Component Ca_release_current_from_JSR_u_gate
  values: u = 2.35e-112
  tau_u = 8
  u_infinity = (1 + exp((-(Fn - 3.4175e-13)) / 1.367e-15))^(-1)
  d(u)/dtime = (u_infinity - u) / tau_u
Component Ca_release_current_from_JSR_v_gate
  values: v = 1
  tau_v = 1.91 + 2.09 * (1 + exp((-(Fn - 3.4175e-13)) / 1.367e-15))^(-1)
  v_infinity = 1 - (1 + exp((-(Fn - 6.835e-14)) / 1.367e-15))^(-1)
  d(v)/dtime = (v_infinity - v) / tau_v
Component Ca_release_current_from_JSR_w_gate
  values: w = 0.9992
  tau_w = 6 * (1 - exp((-(V - 7.9)) / 5)) / ((1 + 0.3 * exp((-(V - 7.9)) / 5)) * 1 * (V - 7.9))
  w_infinity = 1 - (1 + exp((-(V - 40)) / 17))^(-1)
  d(w)/dtime = (w_infinity - w) / tau_w
Component transfer_current_from_NSR_to_JSR
  values: tau_tr = 180 millisecond
  i_tr = (Ca_up - Ca_rel) / tau_tr
Component Ca_uptake_current_by_the_NSR
  values: I_up_max = 0.005 millimolar per millisecond, K_up = 0.00092 millimolar
  i_up = I_up_max / (1 + K_up / Ca_i)
Component Ca_leak_current_by_the_NSR
  values: leak_factor = 1, Ca_up_max = 15 millimolar
  i_up_leak = leak_factor * I_up_max * Ca_up / Ca_up_max
Component Ca_buffers
  values: CMDN_max = 0.05 millimolar, TRPN_max = 0.07 millimolar, CSQN_max = 10 millimolar, Km_CMDN = 0.00238 millimolar, Km_TRPN = 0.0005 millimolar, Km_CSQN = 0.8 millimolar
  Ca_CMDN = CMDN_max * Ca_i / (Ca_i + Km_CMDN)
  Ca_TRPN = TRPN_max * Ca_i / (Ca_i + Km_TRPN)
  Ca_CSQN = CSQN_max * Ca_rel / (Ca_rel + Km_CSQN)
Component intracellular_ion_concentrations
  values: Na_i = 11.17 millimolar, Ca_i = 0.0001013 millimolar, K_i = 139 millimolar, conc_clamp = 1, Ca_rel = 1.488 millimolar, Ca_up = 1.488 millimolar, V_cell = 20100 micrometre 3
  V_i = V_cell * 0.68
  V_rel = 0.0048 * V_cell
  V_up = 0.0552 * V_cell
  d(Na_i)/dtime = conc_clamp * ((-3) * i_NaK - (3 * i_NaCa + i_B_Na + i_Na)) / (V_i * F)
  d(K_i)/dtime = conc_clamp * (2 * i_NaK - (i_K1 + i_to + i_Kur + i_Kr + i_Ks + i_B_K)) / (V_i * F)
  d(Ca_i)/dtime = B1 / B2
  B1 = (2 * i_NaCa - (i_CaP + i_Ca_L + i_B_Ca)) / (2 * V_i * F) + (V_up * (i_up_leak - i_up) + i_rel * V_rel) / V_i
  B2 = 1 + TRPN_max * Km_TRPN / (Ca_i + Km_TRPN)^2 + CMDN_max * Km_CMDN / (Ca_i + Km_CMDN)^2
  d(Ca_up)/dtime = i_up - (i_up_leak + i_tr * V_rel / V_up)
  d(Ca_rel)/dtime = (i_tr - i_rel) * (1 + CSQN_max * Km_CSQN / (Ca_rel + Km_CSQN)^2)^(-1)
Component standard_ionic_concentrations
  values: Na_o = 140 millimolar, Ca_o = 1.8 millimolar, K_o = 5.4 millimolar